Muramic Acids
Homo sapiens, Comparative Toxicogenomics Database, MeSH D009112

Effects on cell and tissue processes:
- [Cadmium affects cellular metabolic process] which affects the abundance of Muramic Acids, in Granulosa Cells, Cell Line, Tumor (PMID 38290317)
